# Isopentenyl-diphosphate Delta-isomerase 1 (Isopentenyl-diphosphate Delta-isomerase, IDI1, UniProt P15496)

Organism: Saccharomyces cerevisiae S288C
EC: 5.3.3.2

## Function
Catalyzes the 1,3-allylic rearrangement of the homoallylic substrate isopentenyl (IPP) to its highly electrophilic allylic isomer, dimethylallyl diphosphate (DMAPP).

## Reactions catalysed
Isopentenyl pyrophosphate <=> Dimethylallylpyrophosphate
Isopentenyl pyrophosphate => Dimethylallylpyrophosphate